Caption: Schematic depicting 2 proposed mechanisms of interaction between attentional control systems and reading processing. Following presentation of a visual word stimulus (i.e., plaid) and basic perceptual processing, activation automatically proceeds along 2 processing routes. The phonological route is shown on top (/p l e d/) and the lexical route is depicted on the bottom (plaid). Following route processing, a single response is selected and prepared for articulation (? /pled/ or /plæd/ ?), a step that has been labeled “phoneme recognition” (see , Fig. , for an updated dual route schematic). Finally, an overt response is articulated. Pathway control refers to the proposed site of early interaction between an attentional control system(s) and reading processing, reflecting the biasing of processing along one of 2 routes, depending on task demands and stimulus features. Response checking refers to a later interaction between an attentional control system(s) and reading processing, to ensure the appropriate response is selected from potentially competing alternatives.
Paper: Separable Roles for Attentional Control Sub-Systems in Reading Tasks: A Combined Behavioral and fMRI Study. S.K.Z. Ihnen, et al. Cereb Cortex. 2015 May;25(5):1198-1218. PMC4397571, F1
Pathway figure: Schematic depicting 2 proposed mechanisms of interaction between attentional control systems and reading processing
